Arabidopsis thaliana: enzymatic reactions outside pathways, EC 3.3

Source: AraCyc

Reactions:
- cis-stilbene oxide + H2O <=> (+)-(1R,2R)-1,2-diphenylethane-1,2-diol (EC 3.3.2.9; 3.3.2.9-RXN)
   enzyme: Microsomal epoxide hydrolase, encoded by AT2G26740.1, AT2G26750.1; evidence: computational
- leukotriene A4 + H2O <=> leukotriene B4 (EC 3.3.2.6; LEUKOTRIENE-A4-HYDROLASE-RXN)
   enzyme: leukotriene-A4 hydrolase, encoded by AT5G47380.1, AT5G13520.1; evidence: computational
- H2O + epoxide <=> a glycol + a glycol (EC 3.3.2.3; EPOXIDE-HYDROLASE-RXN)
   enzyme: AT4G15955.3, encoded by AT4G15955.3
   enzyme: epoxide hydrolase, encoded by AT2G26750.1
   enzyme: epoxide hydrolase, encoded by AT2G26740.1; evidence: computational, experimental, PMID 7920716
- an epoxide + H2O <=> a glycol (EC 3.3.2.10; 3.3.2.10-RXN)
   enzyme: Soluble epoxide hydrolase, encoded by AT1G79790.2, AT2G26740.1, AT2G26750.1; evidence: computational
   enzyme: soluble epoxide hydrolase, encoded by AT1G15490.1, AT5G02970.1, AT4G15960.1, AT3G51000.1, AT4G02340.1, AT1G52750.1, AT3G05600.1; evidence: computational
